nsd2 (ZFIN:ZDB-GENE-030131-2581)
Organism: Danio rerio
Type: Gene Ontology causal activity model

Annotated activities:
- nsd2 has histone H3K36 methyltransferase activity; causally upstream of or within unnamed entity [mutant phenotype: PMID 28654864]
- nsd2 has histone H3K36 methyltransferase activity [mutant phenotype: PMID 20946879]
- nsd2 acts causally upstream of or within embryonic skeletal system development [mutant phenotype: PMID 20946879]
- nsd2 acts causally upstream of or within cartilage development [mutant phenotype: PMID 20946879]